Possible Homo sapiens genes, matched automatically to the figure's text: PPARGC1A, ADRA1D, FNDC5, SOST, IL1A, IL1B, ATF4, DMD, BEST1, SLC2A4, PRKAA1, PRKAA2, PRKAB1, PRKAB2, PRKAG1, PRKAG2, PRKAG3, CD36, FAT1

Caption: Skeletal muscle and bone are dynamic, adaptable tissues that function as endocrine and paracrine organs, maintaining tight reciprocal control and communication. Osteoporosis and sarcopenia often co-exist in obese patients with visceral adiposity, a condition known as osteosarcopenic obesity. This figure illustrates how irisin helps counteract and rebalance these pathological conditions by promoting muscle growth and bone formation. Physical exercise increases circulating irisin levels, as well as PGC-1α and FNDC5, leading to beneficial effects on bone health, particularly by stimulating pro-osteoblastic mechanisms and enhancing bone formation. Adiposity, characterized as a state of chronic low-grade inflammation, involves excessive lipid infiltration in skeletal muscle, which induces lipotoxicity and inflammation associated with myosteatosis. This fat deposition triggers the release of pro-inflammatory cytokines, affecting the osteoprotegerin pathway and promoting osteoclastogenesis and bone resorption. Irisin, by reducing inflammation and lipotoxicity (indicated by green arrows), can decrease bone resorptive factors, activate the Wnt/β-catenin signaling pathway, and stimulate osteoblast differentiation. Lipid accumulation also contributes to insulin resistance. Irisin reduces adipose tissue inflammation, improving the inflammatory impact of lipid deposits and lowering the risk of insulin resistance. Since insulin signaling deficiency is linked to alterations in bone microarchitecture, β-cell dysfunction is associated with osteoporosis, highlighting the direct relationship between insulin resistance and bone metabolism. Irisin acts as a hormonal messenger capable of counteracting insulin resistance and myosteatosis, thereby connecting insulin metabolism with muscle and bone homeostasis. Specifically, irisin can decrease NLRP3 inflammasome activity, promote GLUT4 translocation in muscle, and upregulate GLUT4 via the AMPK signaling pathway
Paper: Irisin: A Multifaceted Hormone Bridging Exercise and Disease Pathophysiology. Ilaria Paoletti, et al. Int J Mol Sci. 2024 Dec;25(24). PMC11676223, F2
Pathway figure: Skeletal muscle and bone are dynamic, adaptable tissues that function as endocrine and paracrine organs, maintaining tight reciprocal control and communication
